pregna-4,17-diene-3,16-dione
organism not stated, Comparative Toxicogenomics Database, MeSH C023617

Pregna-4,17-diene-3,16-dione binds to protein:
- NR1I2, NR3C1, PGR (PMID 21309576)

Pregna-4,17-diene-3,16-dione results in increased activity of protein:
- ESR1, PGR (PMID 15075359)

Pregna-4,17-diene-3,16-dione results in increased expression of protein:
- ABCB11 (PMID 21309576)

Interactions in context:
- pregna-4,17-diene-3,16-dione promotes the reaction [NR1I2 protein binds to NCOA1 protein] (PMID 15075359)
- pregna-4,17-diene-3,16-dione binds to and affects the activity of NR1H4 protein (PMID 21309576)
- pregna-4,17-diene-3,16-dione binds to and results in increased activity of NR1I2 protein (PMID 15833898)
